MNXR111903: glutathione:aminopropylcadaverine ligase (ADP-forming)

Reaction: 3 H(+) + ADP + Glutathionylaminopropylcadaverine + phosphate = ATP + glutathione + aminopropylcadaverine
Mass and charge balanced.
Compounds:
- H(+) (MNXM1; mnx:PROTON), H, charge 1, SMILES [H+]
- ADP (MNXM40333; chebi:456216), C10H12N5O10P2, charge -3, SMILES NC1=NC=NC2=C1N=CN2[C@@H]1O[C@H](COP(=O)([O-])OP(=O)([O-])[O-])[C@@H](O)[C@H]1O
- Glutathionylaminopropylcadaverine (MNXM5772; chebi:80571), C18H36N6O5S, charge 0, SMILES NCCCCCNCCCNC(=O)CNC(=O)[C@H](CS)NC(=O)CC[C@H](N)C(=O)O
- phosphate (MNXM9; chebi:43474), HO4P, charge -2, SMILES [H]OP(=O)([O-])[O-]
- ATP (MNXM3; chebi:30616), C10H12N5O13P3, charge -4, SMILES NC1=NC=NC2=C1N=CN2[C@@H]1O[C@H](COP(=O)([O-])OP(=O)([O-])OP(=O)([O-])[O-])[C@@H](O)[C@H]1O
- glutathione (MNXM490899; chebi:57925), C10H16N3O6S, charge -1, SMILES [NH3+][C@@H](CCC(=O)N[C@@H](CS)C(=O)NCC(=O)[O-])C(=O)[O-]
- aminopropylcadaverine (MNXM6170; chebi:64858), C8H24N3, charge 3, SMILES [NH3+]CCCCC[NH2+]CCC[NH3+]
EC numbers: 6.3.1.9 (trypanothione synthase)

The same reaction in each source database:
- KEGG R08354 (glutathione:aminopropylcadaverine ligase (ADP-forming)): ATP + Glutathione + Aminopropylcadaverine <=> ADP + Orthophosphate + Glutathionylaminopropylcadaverine
- ModelSEED rxn12044 (glutathione:aminopropylcadaverine ligase (ADP-forming); R08354): ATP + GSH + Aminopropylcadaverine = ADP + Phosphate + H+ + Glutathionylaminopropylcadaverine
